# Psychoses, Substance-Induced
Organism: Homo sapiens
Source: DisGeNet, disease

Members (17):
1. ACE, ADORA2A, AKT1, CAMK2B, ESR1, GRM2, GSTP1, HTR1A, HTR6, NPY1R, OPRM1, PHB1, PICK1, RGS9, SLC6A3, SNCA, SOD2